Organism: Rhodopseudomonas palustris (strain TIE-1)

Sub-pathway: dUMP from dCTP (dUTP route)
Step 2 of 2: Deoxyuridine 5'-triphosphate nucleotidohydrolase, gene dut (Rpal_0083), UniProt B3Q616, EC 3.6.1.23
  dUTP + H2O = dUMP + diphosphate + H(+) [RHEA:10248]
  Cofactors: Mg(2+)
  Evidence for the pathway: by sequence model

Pathway: dUMP biosynthesis (pyrimidine metabolism) in Rhodopseudomonas palustris (strain TIE-1).
